# mmu-miR-1967

Organism: Mus musculus
Source: miRTarBase
Content: experimentally tested microRNA to target interactions; genes are those of the organism named

Weak evidence from HITS-CLIP, PMID 21258322 (11):
- Cdr2l (cerebellar degeneration-related protein 2-like)
- Cep72 (centrosomal protein 72)
- Drgx (dorsal root ganglia homeobox)
- Il27ra (interleukin 27 receptor, alpha)
- Npat (nuclear protein in the AT region)
- Scfd2 (Sec1 family domain containing 2)
- Slc11a2 (solute carrier family 11 (proton-coupled divalent metal ion transporters), member 2)
- Slc60a1 (solute carrier family 60 member 1)
- Stx17 (syntaxin 17)
- Xkr8 (XK related 8)
- Zfp970 (zinc finger protein 970)
